Aspartic proteinase MKC7 (MKC7, YDR144C, UniProt P53379)

Organism: Saccharomyces cerevisiae S288C
EC: 3.4.23.41
General function: signal transduction involved in filamentous growth
Specific function: Cleaves proteins C-terminally to the most C-terminal basic residue. Can process the alpha-mating factor precursor. Required for cell wall integrity.

Gene Ontology
Function: signal transduction involved in filamentous growth; anchored component of membrane; plasma membrane; aspartic-type endopeptidase activity; protein catabolic process; fungal-type cell wall organization; fungal-type cell wall; proteolysis